Pathway: geranyl diphosphate biosynthesis
Organism: Neurospora crassa (strain ATCC 24698 / 74-OR23-1A / CBS 708.71 / DSM 1257 / FGSC 987)

Class: Isoprenoid biosynthesis

Sub-pathway: geranyl diphosphate from dimethylallyl diphosphate and isopentenyl diphosphate
Step 1 of 1: Geranylgeranyl pyrophosphate synthase, gene al-3, UniProt P24322, EC 2.5.1.-, 2.5.1.1, 2.5.1.29, 2.5.1.10
  isopentenyl diphosphate + dimethylallyl diphosphate = (2E)-geranyl diphosphate + diphosphate [RHEA:22408]
  isopentenyl diphosphate + (2E)-geranyl diphosphate = (2E,6E)-farnesyl diphosphate + diphosphate [RHEA:19361]
  isopentenyl diphosphate + (2E,6E)-farnesyl diphosphate = (2E,6E,10E)-geranylgeranyl diphosphate + diphosphate [RHEA:17653]
  Cofactors: Mg(2+)
  Location: Cytoplasm
  Function: Catalyzes the trans-addition of the three molecules of IPP onto DMAPP to form geranylgeranyl pyrophosphate.
Step 1 of 1: Farnesyl pyrophosphate synthase, gene fpp, UniProt Q92250, EC 2.5.1.10, 2.5.1.1
  isopentenyl diphosphate + dimethylallyl diphosphate = (2E)-geranyl diphosphate + diphosphate [RHEA:22408]
  isopentenyl diphosphate + (2E)-geranyl diphosphate = (2E,6E)-farnesyl diphosphate + diphosphate [RHEA:19361]
  Cofactors: Mg(2+)
  Location: Cytoplasm
  Function: Catalyzes the sequential condensation of isopentenyl pyrophosphate with the allylic pyrophosphates, dimethylallyl pyrophosphate, and then with the resultant geranylpyrophosphate to the ultimate product farnesyl pyrophosphate.
